Relations of Homo sapiens ELAVL1 in Comparative Toxicogenomics Database, through Pathway Commons
This database curates links between chemicals and genes. Its gene-to-gene pairs are inferred by rule, often only because both genes are linked to the same chemical, so the cited papers may not show a direct effect.

ELAVL1 changes the state of ATF3 [PMID 22003189]; BCL2L1 [PMID 37451322]; CASP1 [PMID 32968928]; CXCL1 [PMID 22003189]; CXCL8 [PMID 19591856, 22003189]; IL1B [PMID 32968928]; SIRT3 [PMID 35302183]; TGIF1 [PMID 21649584].
ELAVL1 controls expression of BCL2L1 [PMID 37451322]; BIRC5 [PMID 31837377]; CASP3 [PMID 31253394]; CXCL8 [PMID 19591856]; IL1B [PMID 32968928]; IL6 [PMID 32968928]; MAT2B [PMID 23814050]; MCL1 [PMID 31837377]; NGFR [PMID 18056468]; NLRP3 [PMID 32968928]; PLA2G4A [PMID 21391979]; PTGS2 [PMID 21391979]; PYCARD [PMID 32968928]; RIPK2 [PMID 24865968]; SIRT1 [PMID 23814050]; SIRT3 [PMID 35302183]; TRA2B.
ELAVL1 has its expression controlled by EIF4E [PMID 25923732]; FGF2 [PMID 37664457]; HOTAIR [PMID 32968928]; MAT2B [PMID 23814050]; MIR22 [PMID 37451322]; MIR326 [PMID 32968928]; NOG [PMID 27188386]; NOX4 [PMID 35302183]; PIK3CA [PMID 20453058]; SIDT2 [PMID 35302183]; SIRT1 [PMID 23814050].
ELAVL1 has its state changed by ABCC1 [PMID 12018890, 21649584, 23052202]; AQP9 [PMID 15336539, 16968895, 19100828, 21649584, 23563754, 25953102]; CHEK2 [PMID 17317627, 19528229, 21745814, 21862584, 23186163, 24865968 and 4 more]; CSF3 [PMID 21649584, 22940758]; JAK3 [PMID 15592455, 17360941, 20068231, 20090780, 20190765, 21403953 and 9 more]; OGA; SLC22A6 [PMID 12388633, 18056468]; SLC22A9 [PMID 12388633, 18056468]; SLC2A1 [PMID 17064664, 21649584].
ELAVL1 is affected by (-)-epigallocatechin 3-gallate [PMID 31195006]; (Z)-3-butylidenephthalide [PMID 23770345]; 1-chloro-2,4-dinitrobenzene [PMID 21969073]; 2,2',4,4'-Tetrabromodiphenyl ether [PMID 31675489]; 2,3,7,8-tetrachlorodibenzodioxine [PMID 19962423]; 2,4,6-tribromophenol [PMID 31675489]; 2,4-dibromophenyl 2,4,6-tribromophenyl ether [PMID 31675489]; 3',5'-cyclic UMP; 3,3',5,5'-tetrabromobisphenol A [PMID 31675489]; 3-methyladenine [PMID 31837377]; 4,4'-sulfonyldiphenol [PMID 34186270]; 5-aza-2'-deoxycytidine [PMID 17891453]; AICA ribonucleotide [PMID 12730239]; Arsenic Trioxide [PMID 21649584]; Bisphenol B [PMID 34186270]; Goe 6976 [PMID 31945382]; N(alpha)-methyl-L-tryptophan [PMID 31054353]; N-benzyloxycarbonyl-L-leucyl-L-leucyl-L-leucinal [PMID 23922739]; N-methyl-4-phenylpyridinium [PMID 26558463, 32968928]; N-methyl-D-aspartic acid [PMID 31945382]; Resveratrol [PMID 23814050]; SB-202190 [PMID 31837377]; U0126 [PMID 19962423]; aflatoxin B1 [PMID 30157460]; all-trans-retinoic acid [PMID 23724009, 33167477].
ELAVL1 is affected by amsacrine [PMID 37451322]; antimycin A [PMID 12730239, 33512557]; arsenic trichloride [PMID 16421274]; atrazine [PMID 22378314]; benzo[a]pyrene [PMID 30157460]; caffeine [PMID 35688186]; copper(II) sulfate [PMID 19549813]; crotonaldehyde [PMID 20471460]; cycloheximide [PMID 25923732]; decabromodiphenyl ether [PMID 31675489]; deguelin [PMID 33512557]; deoxynivalenol [PMID 19591856, 22003189]; dorsomorphin [PMID 27188386]; enzyme inhibitor [PMID 23301498]; flurbiprofen [PMID 18056468]; formaldehyde [PMID 36534342]; genistein [PMID 22228119]; hydroquinone [PMID 35302183]; ibuprofen [PMID 18056468]; ivermectin [PMID 32959892]; menadione [PMID 24106086]; muramyl dipeptide [PMID 22003189]; nickel atom [PMID 25583101]; ozone [PMID 35430440]; paracetamol [PMID 22230336].
ELAVL1 is affected by paraquat [PMID 22879928]; ribonucleotide; rotenone [PMID 33512557]; sepantronium [PMID 31837377]; sodium arsenite [PMID 22879928, 24106086, 24865968, 25923732, 27932253, 30404558]; sodium azide [PMID 12730239]; sunitinib [PMID 31533062]; tebufenpyrad [PMID 33512557]; tert-butyl hydroperoxide [PMID 15336504]; trichostatin A [PMID 17891453, 24935251, 26272509, 27188386]; valproic acid [PMID 19101580, 23179753, 25979313, 27188386].
ELAVL1 is in a complex with AGO2; ATF3; CCNA2; CCNB1; GADD45A; MAT2B; NGFR; SET; SIRT1; TGIF1; TRA2B; VHL.